ModelSEED biochemistry: compounds

bacteriochlorophyllide g (cpd41730): formula C35H33MgN4O5, charge -1; SMILES C=Cc1c(C)c2[n]3c1C=C1[C@H](C)/C(=C/C)C4=[N+]1[Mg-2]31[n]3c(c(C)c5c3=C(C3=[N+]1C(=C2)[C@@H](C)[C@@H]3CCC(=O)[O-])C(C(=O)OC)C5=O)=C4; InChIKey WVLSQCPYKZXYQE-OSYBXWJUSA-N; synonyms {3-[(3S,4S,13R,14Z)-9-ethenyl-14-ethylidene-21-(methoxycarbonyl)-4,8,13,18-tetramethyl-20-oxo-13,14-dihydrophorbin-3-yl-kappa(4)N(23),N(24),N(25),N(26)]propanoato(4-)}magnesate(2-); ChEBI 90857; reaction: ADP + Phosphate + bacteriochlorophyllide g + 2 oxidized [2Fe-2S]-[ferredoxin] <=> H2O + ATP + H+ + 3,8-divinyl chlorophyllide a + 2 reduced [2Fe-2S]-[ferredoxin] (rxn52717)
N-acetyl-alpha-neuraminosyl-(2->8)-N-acetyl-alpha-neuraminosyl-(2->3)-beta-D-galactosyl-(1<->1')-N-acylsphing-4-enine (cpd41731): formula C47H78N3O24R, charge -2; SMILES *C(=O)N[C@@H](CO[C@@H]1O[C@H](CO)[C@H](O)[C@H](O[C@]2(C(=O)[O-])C[C@H](O)[C@@H](NC(C)=O)[C@H]([C@H](O)[C@@H](CO)O[C@]3(C(=O)[O-])C[C@H](O)[C@@H](NC(C)=O)[C@H]([C@H](O)[C@H](O)CO)O3)O2)[C@H]1O)[C@H](O)/C=C/CCCCCCCCCCCCC; synonyms alpha-N-acetylneuraminosyl-(2->8)-alpha-N-acetylneuraminosyl-(2->3)-beta-D-galactosyl-(1<->1')-N-acylsphing-4-enine(2-); alpha-N-acetylneuraminosyl-(2->8)-alpha-N-acetylneuraminosyl-(2->3)-beta-D-galactosyl-(1<->1')-N-acylsphingosine(2-); alpha-N-acetylneuraminosyl-(2->8)-alpha-N-acetylneuraminosyl-(2->3)-beta-D-galactosyl-(1<->1')-ceramide(2-); alpha-Neu5Ac-(2->8)-alpha-Neu5Ac-(2->3)-beta-D-Gal-(1<->1')-Cer(2-); alpha-Neu5Ac-(2->8)-alpha-Neu5Ac-(2->3)-beta-D-Gal-(1<->1')-N-acylsphing-4-enine(2-); ChEBI 90858; reaction: CMP-N-acetylneuraminate + GM4 <=> CMP + H+ + N-acetyl-alpha-neuraminosyl-(2->8)-N-acetyl-alpha-neuraminosyl-(2->3)-beta-D-galactosyl-(1<->1')-N-acylsphing-4-enine (rxn52718)
N-acetyl-alpha-neuraminosyl-(2->8)-N-acetyl-alpha-neuraminosyl-(2->3)-beta-D-galactosyl-(1<->1')-ceramide (cpd41732): formula C32H49N3O24R2, charge -2; SMILES *C(=O)N[C@@H](CO[C@@H]1O[C@H](CO)[C@H](O)[C@H](O[C@]2(C(=O)[O-])C[C@H](O)[C@@H](NC(C)=O)[C@H]([C@H](O)[C@@H](CO)O[C@]3(C(=O)[O-])C[C@H](O)[C@@H](NC(C)=O)[C@H]([C@H](O)[C@H](O)CO)O3)O2)[C@H]1O)[C@@H](*)O; ChEBI 90859; reaction: CMP-N-acetylneuraminate + N-acetyl-alpha-neuraminosyl-(2->3)-beta-D-galactosyl-(1<->1')-ceramide <=> CMP + H+ + N-acetyl-alpha-neuraminosyl-(2->8)-N-acetyl-alpha-neuraminosyl-(2->3)-beta-D-galactosyl-(1<->1')-ceramide (rxn52719)
ganglioside GQ1b (cpd41733): formula C74H114N6O55R2, charge -4; SMILES *C(=O)N[C@@H](CO[C@@H]1O[C@H](CO)[C@@H](O[C@@H]2O[C@H](CO)[C@H](O[C@@H]3O[C@H](CO)[C@H](O)[C@H](O[C@@H]4O[C@H](CO)[C@H](O)[C@H](O[C@]5(C(=O)[O-])C[C@H](O)[C@@H](NC(C)=O)[C@H]([C@H](O)[C@@H](CO)O[C@]6(C(=O)[O-])C[C@H](O)[C@@H](NC(C)=O)[C@H]([C@H](O)[C@H](O)CO)O6)O5)[C@H]4O)[C@H]3NC(C)=O)[C@H](O[C@]3(C(=O)[O-])C[C@H](O)[C@@H](NC(C)=O)[C@H]([C@H](O)[C@@H](CO)O[C@]4(C(=O)[O-])C[C@H](O)[C@@H](NC(C)=O)[C@H]([C@H](O)[C@H](O)CO)O4)O3)[C@H]2O)[C@H](O)[C@H]1O)[C@@H](*)O; synonyms GQ1b ganglioside(4-); ChEBI 90862; reaction: CMP-N-acetylneuraminate + ganglioside GT1b <=> CMP + H+ + ganglioside GQ1b (rxn52720)
14-hydroxy-(4Z,7Z,10Z,12E,16Z,19Z)-docosahexaenoate (cpd41734): formula C22H31O3, charge -1; SMILES CC/C=C\C/C=C\CC(O)/C=C/C=C\C/C=C\C/C=C\CCC(=O)[O-]; InChIKey ZNEBXONKCYFJAF-BGKMTWLOSA-M; synonyms (+/-)14-HDHA; (+/-)14-HDoHE; (4Z,7Z,10Z,12E,16Z,19Z)-14-hydroxydocosa-4,7,10,12,16,19-hexaenoate; (4Z,7Z,10Z,12E,16Z,19Z)-14-hydroxydocosahexaenoate; 14-HDHA; 14-HDoHE; 14-hydroxy DHA; MetaCyc 14-HDoHE; ChEBI 90866; reaction: NAD + 14-hydroxy-(4Z,7Z,10Z,12E,16Z,19Z)-docosahexaenoate <=> NADH + H+ + 14-oxo-(4Z,7Z,10Z,12E,16Z,19Z)-docosahexaenoate (rxn52725)
14-oxo-(4Z,7Z,10Z,12E,16Z,19Z)-docosahexaenoate (cpd41735): formula C22H29O3, charge -1; SMILES CC/C=C\C/C=C\CC(=O)/C=C/C=C\C/C=C\C/C=C\CCC(=O)[O-]; InChIKey CTOFGDVNVOUNPL-BGKMTWLOSA-M; synonyms (4Z,7Z,10Z,12E,16Z,19Z)-14-oxodocosa-4,7,10,12,16,19-hexaenoate; ChEBI 90867; reaction: NAD + 14-hydroxy-(4Z,7Z,10Z,12E,16Z,19Z)-docosahexaenoate <=> NADH + H+ + 14-oxo-(4Z,7Z,10Z,12E,16Z,19Z)-docosahexaenoate (rxn52725)
3,4-dichlorocatechol (cpd41736): formula C6H4Cl2O2, charge 0; SMILES Oc1ccc(Cl)c(Cl)c1O; InChIKey HFSXRRTUWAPWSJ-UHFFFAOYSA-N; synonyms 3,4-dichlorobenzene-1,2-diol; DCBZ; ChEBI 90882; reaction: O2 + 3,4-dichlorocatechol => 2 H+ + 2,3-dichloro-cis,cis-muconate (rxn52730)
2-exo-hydroxy-1,4-cineole (cpd41739): formula C10H18O2, charge 0; SMILES CC(C)[C@@]12CC[C@@](C)(O1)[C@@H](O)C2; InChIKey IFQZADDJTDGGCP-AEJSXWLSSA-N; synonyms (1R,2S,4S)-1-methyl-4-(propan-2-yl)-7-oxabicyclo[2.2.1]heptan-2-ol; ChEBI 90956; reaction: O2 + 1,4-cineole + reduced [NADPH--hemoprotein reductase] <=> H2O + H+ + 2-exo-hydroxy-1,4-cineole + oxidized [NADPH--hemoprotein reductase] (rxn52754)
12-ethyl-8-isobutyl-3-vinylbacteriochlorophyllide d (cpd41744): formula C36H37MgN4O3, charge -1; SMILES C=Cc1c(C)c2[n]3c1C=C1C(C)=C(CC(C)C)C4=[N+]1[Mg-2]31[n]3c(c(CC)c5c3=C(CC5=O)C3=[N+]1C(=C2)[C@@H](C)[C@@H]3CCC(=O)[O-])=C4; InChIKey XLZGSHBANOHXFR-KJBHWLBZSA-N; synonyms {3-[(3S,4S)-9-ethenyl-18-ethyl-4,8,13-trimethyl-14-(2-methylpropyl)-20-oxophorbin-3-yl-kappa(4)N(23),N(24),N(25),N(26)]propanoato(3-)}magnesate(1-); ChEBI 90967; reaction: S-Adenosyl-L-methionine + 12-ethyl-8-propyl-3-vinylbacteriochlorophyllide d <=> S-Adenosyl-homocysteine + H+ + 12-ethyl-8-isobutyl-3-vinylbacteriochlorophyllide d (rxn52758)
a 3-vinylbacteriochlorophyllide d (cpd41745): formula C31H25MgN4O3R2, charge -1; SMILES *CC1=C(C)C2=[N+]3C1=Cc1c(*)c4c5[n]1[Mg-2]31[n]3c(c(C)c(C=C)c3=C2)=CC2=[N+]1C(=C5CC4=O)[C@@H](CCC(=O)[O-])[C@@H]2C; ChEBI 90968; reaction: a bacteriochlorophyllide d <=> H2O + a 3-vinylbacteriochlorophyllide d (rxn52761)
1alpha,23S,25-trihydroxycholecalciferol (cpd41747): formula C27H44O4, charge 0; SMILES C=C1/C(=C\C=C2/CCC[C@]3(C)[C@@H]([C@H](C)C[C@H](O)CC(C)(C)O)CC[C@@H]23)C[C@@H](O)C[C@@H]1O; InChIKey NHRGJVVEKNHIIE-KWJCNBFNSA-N; synonyms (1S,3R,5Z,7E,23S)-9,10-secocholesta-5,7,10-triene-1,3,23,25-tetrol; 1,23,25-Trihydroxycholecalciferol; 1,23,25-Trihydroxyvitamin D3; 1alpha,23S,25-(OH)3D3; 1alpha,23S,25-trihydroxy vitamin D3; ChEBI 90970; reaction: O2 + 2 H+ + Calcitriol + 2 Reduced adrenodoxin <=> H2O + 2 Oxidized adrenodoxin + 1alpha,23S,25-trihydroxycholecalciferol (rxn52762)
O(4)-(N-acetyl-alpha-D-galactosamine)-trans-4-hydroxy-L-proline residue (cpd41748): formula C13H20N2O7R2, charge 0; SMILES *C(=O)[C@@H]1C[C@@H](O[C@H]2O[C@H](CO)[C@H](O)[C@H](O)[C@H]2NC(C)=O)CN1*; ChEBI 90975
23S,25-dihydroxy-24-oxocholecalciferol (cpd41749): formula C27H42O4, charge 0; SMILES C=C1CC[C@H](O)C/C1=C/C=C1\CCC[C@]2(C)[C@@H]([C@H](C)C[C@H](O)C(=O)C(C)(C)O)CC[C@@H]12; InChIKey LYVJVKJTSXESPC-JDHDJSQBSA-N; synonyms (3S,5Z,7E,23S)-3,23,25-trihydroxy-9,10-secocholesta-5,7,10-trien-24-one; 24-oxo-23S,25-(OH)2D3; ChEBI 90980; reaction: O2 + 2 H+ + 2 Reduced adrenodoxin + 25-hydroxy-24-oxocalciol <=> H2O + 2 Oxidized adrenodoxin + 23S,25-dihydroxy-24-oxocholecalciferol (rxn52780)
20S,25-dihydroxycholecalciferol (cpd41751): formula C27H44O3, charge 0; SMILES C=C1CC[C@H](O)C/C1=C/C=C1\CCC[C@]2(C)[C@@H](C(C)(O)CCCC(C)(C)O)CC[C@@H]12; InChIKey AXQUXCALTGAWTH-JOLZSRLISA-N; synonyms (3S,5Z,7E)-9,10-secocholesta-5,7,10-triene-3,20,25-triol; 20S,25(OH)2D3; ChEBI 90984; reaction: O2 + 2 H+ + 2 Reduced adrenodoxin + 20S-hydroxycholecalciferol <=> H2O + 2 Oxidized adrenodoxin + 20S,25-dihydroxycholecalciferol (rxn52766)
20S,24R-dihydroxycholecalciferol (cpd41752): formula C27H44O3, charge 0; SMILES C=C1CC[C@H](O)C/C1=C/C=C1\CCC[C@]2(C)[C@@H](C(C)(O)CC[C@@H](O)C(C)C)CC[C@@H]12; InChIKey VKWNWFUXGYTMCJ-KQQGDWFJSA-N; synonyms (3S,5Z,7E,24R)-9,10-secocholesta-5,7,10-triene-3,20,24-triol; 20S,24R(OH)2D3; ChEBI 90985; reaction: O2 + 2 H+ + 2 Reduced adrenodoxin + 20S-hydroxycholecalciferol <=> H2O + 2 Oxidized adrenodoxin + 20S,24R-dihydroxycholecalciferol (rxn52764)
20S,24S-dihydroxycholecalciferol (cpd41753): formula C27H44O3, charge 0; SMILES C=C1CC[C@H](O)C/C1=C/C=C1\CCC[C@]2(C)[C@@H](C(C)(O)CC[C@H](O)C(C)C)CC[C@@H]12; InChIKey VKWNWFUXGYTMCJ-CQKDPTPJSA-N; synonyms (3S,5Z,7E,24S)-9,10-secocholesta-5,7,10-triene-3,20,24-triol; 20S,24S(OH)2D3; ChEBI 90986; reaction: O2 + 2 H+ + 2 Reduced adrenodoxin + 20S-hydroxycholecalciferol <=> H2O + 2 Oxidized adrenodoxin + 20S,24S-dihydroxycholecalciferol (rxn52765)
18-oxo-resolvin E1 (cpd41754): formula C20H27O5, charge -1; SMILES CCC(=O)/C=C/C=C\C[C@@H](O)/C=C/C=C/C=C\[C@@H](O)CCCC(=O)[O-]; InChIKey CMOJNYRANQREGD-IJDHQMKWSA-M; synonyms (5S,6Z,8E,10E,12R,14Z,16E)-5,12-dihydroxy-18-oxoicosa-6,8,10,14,16-pentaenoate; 18-dehydro-resolvin E1; 18-oxo-5S,12R-dihydroxy-6Z,8E,10E,14Z,16E-eicosapentaenoate; 18-oxo-RvE1(1-); 18-oxo-resolvin E1(1-); 18-oxoresolvin; MetaCyc CPD-24263; ChEBI 91001; reaction: NAD + Resolvin E1 <=> NADH + H+ + 18-oxo-resolvin E1 (rxn52774)
D-ribose 5-triphosphate (cpd41755): formula C5H9O14P3, charge -4; SMILES O=P([O-])([O-])OP(=O)([O-])OP(=O)([O-])OC[C@H]1OC(O)[C@H](O)[C@@H]1O; InChIKey ZJJBHGDNOZLBIL-SOOFDHNKSA-J; ChEBI 91013; reaction: H2O + ATP <=> Adenine + D-ribose 5-triphosphate (rxn51863)
a neolactoside IV(3)-alpha-GalNAc,IV(2)-alpha-Fuc-nLc4Cer(d18:0) (cpd41756): formula C59H104N3O32R, charge 0; SMILES *C(=O)N[C@@H](CO[C@@H]1O[C@H](CO)[C@@H](O[C@@H]2O[C@H](CO)[C@H](O)[C@H](O[C@@H]3O[C@H](CO)[C@@H](O[C@@H]4O[C@H](CO)[C@H](O)[C@H](O[C@H]5O[C@H](CO)[C@H](O)[C@H](O)[C@H]5NC(C)=O)[C@H]4O[C@@H]4O[C@@H](C)[C@@H](O)[C@@H](O)[C@@H]4O)[C@H](O)[C@H]3NC(C)=O)[C@H]2O)[C@H](O)[C@H]1O)[C@H](O)CCCCCCCCCCCCCCC; synonyms N-acetyl-alpha-D-galactosaminyl-(1->3)-[alpha-L-fucosyl-(1->2)]-beta-D-galactosyl-(1->4)-N-acetyl-beta-D-glucosaminyl-(1->3)-beta-D-galactosyl-(1->4)-beta-D-glucosyl-(1<->1')-N-acylsphinganine; N-acetyl-alpha-D-galactosaminyl-(1->3)-[alpha-L-fucosyl-(1->2)]-beta-D-galactosyl-(1->4)-N-acetyl-beta-D-glucosaminyl-(1->3)-beta-D-galactosyl-(1->4)-beta-D-glucosyl-(1<->1')-dihydroceramide; alpha-D-GalNAc-(1->3)-[alpha-L-Fuc-(1->2)]-beta-D-Gal-(1->4)-beta-D-GlcNAc-(1->3)-beta-D-Gal-(1->4)-beta-D-Glc-(1<->1')-Cer(d18:0); alpha-D-GalNAc-(1->3)-[alpha-L-Fuc-(1->2)]-beta-D-Gal-(1->4)-beta-D-GlcNAc-(1->3)-beta-D-Gal-(1->4)-beta-D-Glc-Cer(d18:0); alpha-D-GalpNAc-(1->3)-[alpha-L-Fucp-(1->2)]-beta-D-Galp-(1->4)-beta-D-GlcpNAc-(1->3)-beta-D-Galp-(1->4)-beta-D-Glcp-Cer(d18:0); blood antigen group A type II(d18:0); ChEBI 91118; reaction: H2O + a neolactoside IV(3)-alpha-GalNAc,IV(2)-alpha-Fuc-nLc4Cer(d18:0) <=> N-Acetyl-D-chondrosamine + a neolactoside IV(2)-alpha-Fuc-nLc4Cer(d18:0) (rxn52786)
a neolactoside nLc4Cer(d18:0) (cpd41758): formula C45H81N2O23R, charge 0; SMILES *C(=O)N[C@@H](CO[C@@H]1O[C@H](CO)[C@@H](O[C@@H]2O[C@H](CO)[C@H](O)[C@H](O[C@@H]3O[C@H](CO)[C@@H](O[C@@H]4O[C@H](CO)[C@H](O)[C@H](O)[C@H]4O)[C@H](O)[C@H]3NC(C)=O)[C@H]2O)[C@H](O)[C@H]1O)[C@H](O)CCCCCCCCCCCCCCC; synonyms beta-D-Gal-(1->4)-beta-D-GlcNAc-(1->3)-beta-D-Gal-(1->4)-beta-D-Glc-Cer(d18:0); beta-D-Galp-(1->4)-beta-D-GlcpNAc-(1->3)-beta-D-Galp-(1->4)-beta-D-Glcp-Cer(d18:0); beta-D-galactosyl-(1->4)-N-acetyl-beta-D-glucosaminyl-(1->3)-beta-D-galactosyl-(1->4)-beta-D-glucosyl-(1<->1')-dihydroceramide; ChEBI 91121; reaction: H2O + a neolactoside IV(2)-alpha-Fuc-nLc4Cer(d18:0) <=> L-Fucose + a neolactoside nLc4Cer(d18:0) (rxn52787)
(5R,6S)-5,6-epoxi-beta-cryptoxanthin (cpd41759): formula C40H56O2, charge 0; SMILES CC1=C(/C=C/C(C)=C/C=C/C(C)=C/C=C/C=C(C)/C=C/C=C(C)/C=C/[C@@]23O[C@]2(C)C[C@@H](O)CC3(C)C)C(C)(C)CCC1; InChIKey CMOLUFWHADIFGS-VESOQFFVSA-N; synonyms (3S,5R,6S)-5,6-dihydro-5,6-epoxy-beta,beta-caroten-3-ol; beta-cryptoxanthin 5,6-epoxide; cryptoxanthin-5,6-epoxide; ChEBI 91143; reaction: O2 + 2 H+ + beta-Cryptoxanthin + 2 reduced [2Fe-2S]-[ferredoxin] <=> H2O + (5R,6S)-5,6-epoxi-beta-cryptoxanthin + 2 oxidized [2Fe-2S]-[ferredoxin] (rxn52789)